Organism: Bacillus cereus (strain B4264)

Sub-pathway: L-valine from pyruvate
Step 3 of 4: Dihydroxy-acid dehydratase, gene ilvD (BCB4264_A1854), UniProt B7HIP0, EC 4.2.1.9
  (2R)-2,3-dihydroxy-3-methylbutanoate => 3-methyl-2-oxobutanoate + H2O [RHEA:24809]
  (2R,3R)-2,3-dihydroxy-3-methylpentanoate => (S)-3-methyl-2-oxopentanoate + H2O [RHEA:27694]
  Cofactors: [2Fe-2S] cluster, Mg(2+)
  Evidence for the pathway: by sequence model

Pathway: L-valine biosynthesis (amino-acid biosynthesis) in Bacillus cereus (strain B4264).
